tRNA-5-methyluridine(54) 2-sulfurtransferase
Rhea reaction RHEA:52720

Enzyme classification: EC 2.8.1.15, tRNA-5-methyluridine(54) 2-sulfurtransferase
Equation: [TtuB sulfur-carrier protein]-C-terminal-Gly-aminoethanethioate + 5-methyluridine(54) in tRNA + ATP + H2O = [TtuB sulfur-carrier protein]-C-terminal Gly-Gly + 5-methyl-2-thiouridine(54) in tRNA + AMP + diphosphate + H(+)
Left side:
- [TtuB sulfur-carrier protein]-C-terminal-Gly-aminoethanethioate: GENERIC:19909; reactive part C-terminal N-glycylaminoethanethioate residue (CHEBI:232372)
- 5-methyluridine(54) in tRNA: GENERIC:10167; reactive part 5-methyluridine 5'-phosphate residue (CHEBI:74447, position 54)
- ATP [ATP(4−)]: CHEBI:30616; formula C10H12N5O13P3, charge -4; SMILES Nc1ncnc2c1ncn2[C@@H]1O[C@H](COP(=O)([O-])OP(=O)([O-])OP(=O)([O-])[O-])[C@@H](O)[C@H]1O
- H2O [water]: CHEBI:15377; formula H2O, charge 0; SMILES O
Right side:
- [TtuB sulfur-carrier protein]-C-terminal Gly-Gly: GENERIC:13342; reactive part C-terminal Gly-Gly residue (CHEBI:90778)
- 5-methyl-2-thiouridine(54) in tRNA: GENERIC:13344; reactive part 5-methyl-2-thiouridine 5'-phosphate residue (CHEBI:136799)
- AMP [adenosine 5'-monophosphate(2−)]: CHEBI:456215; formula C10H12N5O7P, charge -2; SMILES Nc1ncnc2c1ncn2[C@@H]1O[C@H](COP(=O)([O-])[O-])[C@@H](O)[C@H]1O
- diphosphate [diphosphate(3−)]: CHEBI:33019; formula HO7P2, charge -3; SMILES O=P([O-])([O-])OP(=O)([O-])O
- H(+) [hydron]: CHEBI:15378; formula H, charge 1; SMILES [H+]
Reaction SMILES (left to right): *NCC(=O)NCC(=O)[S-].*O[C@H]1[C@@H](O)[C@H](N2C=C(C)C(=O)NC2=O)O[C@@H]1COP(*)(=O)[O-].NC1=NC=NC2=C1N=CN2[C@@H]1O[C@H](COP(=O)([O-])OP(=O)([O-])OP(=O)([O-])[O-])[C@@H](O)[C@H]1O.[H]O[H]>>*NCC(=O)NCC(=O)[O-].*O[C@H]1[C@@H](O)[C@H](N2C=C(C)C(=O)NC2=S)O[C@@H]1COP(*)(=O)[O-].NC1=NC=NC2=C1N=CN2[C@@H]1O[C@H](COP(=O)([O-])[O-])[C@@H](O)[C@H]1O.O=P([O-])([O-])OP(=O)([O-])O.[H+]
Status: approved, chemically balanced.
Cross-references: MetaCyc RXN-18457

Enzymes curated in Swiss-Prot (1 proteins, 1 organisms):
- Thermus thermophilus (strain ATCC BAA-163 / DSM 7039 / HB27): ttuA, tRNA-5-methyluridine(54) 2-sulfurtransferase (Q72LF3; experimental; PMID:28439027, PMID:16547008)

Literature: PMID:27710943, PMID:16547008, PMID:23444054, PMID:16317006
